iECB_1328: Cofactor and Prosthetic Group Biosynthesis (part 1 of 2)
Organism: Escherichia coli B str. REL606
228 reactions and 180 genes.

- Chorismate + L-Glutamine -> 4-amino-4-deoxychorismate + L-Glutamate in the cytosol. 4-amino-4-deoxychorismate synthase (EC 2.6.1.85), encoded by pabA and pabB.
- 4-amino-4-deoxychorismate -> 4-Aminobenzoate + H+ + Pyruvate in the cytosol. 4-aminobenzoate synthase (EC 4.1.3.38), encoded by pabC.
- 4-Aminobenzoate + 6-hydroxymethyl-dihydropterin pyrophosphate -> Dihydropteroate + Diphosphate in the cytosol. Dihydropteroate synthase (EC 2.5.1.15), encoded by folP.
- ATP + Dihydropteroate + L-Glutamate -> ADP + 7,8-Dihydrofolate + H+ + Phosphate in the cytosol. Dihydrofolate synthase (EC 6.3.2.12, 6.3.2.17), encoded by folC.
- 7,8-Dihydrofolate + H+ + NADPH <-> NADP+ + 5,6,7,8-Tetrahydrofolate in the cytosol. Dihydrofolate reductase (EC 1.5.1.3), encoded by ydgB or folA.
- Glyceraldehyde 3-phosphate + H+ + Pyruvate -> CO2 + 1-deoxy-D-xylulose 5-phosphate in the cytosol. 1-deoxy-D-xylulose 5-phosphate synthase (EC 2.2.1.7), encoded by dxs.
- 1-deoxy-D-xylulose 5-phosphate + H+ + NADPH -> 2-C-methyl-D-erythritol 4-phosphate + NADP+ in the cytosol. 1-deoxy-D-xylulose reductoisomerase (EC 1.1.1.267), encoded by ispC.
- 2-C-methyl-D-erythritol 4-phosphate + CTP + H+ -> 4-(cytidine 5'-diphospho)-2-C-methyl-D-erythritol + Diphosphate in the cytosol. 2-C-methyl-D-erythritol 4-phosphate cytidylyltransferase (EC 2.7.7.60), encoded by ispD.
- 4-(cytidine 5'-diphospho)-2-C-methyl-D-erythritol + ATP -> 2-phospho-4-(cytidine 5'-diphospho)-2-C-methyl-D-erythritol + ADP + H+ in the cytosol. 4-(cytidine 5'-diphospho)-2-C-methyl-D-erythritol kinase (EC 2.7.1.148), encoded by ispE.
- 2-phospho-4-(cytidine 5'-diphospho)-2-C-methyl-D-erythritol -> 2-C-methyl-D-erythritol 2,4-cyclodiphosphate + CMP in the cytosol. 2-C-methyl-D-erythritol 2,4-cyclodiphosphate synthase (EC 4.6.1.12), encoded by ispF.
- 2-C-methyl-D-erythritol 2,4-cyclodiphosphate + 2 Flavodoxin reduced + H+ -> 2 Flavodoxin semi oxidized + 1-hydroxy-2-methyl-2-(E)-butenyl 4-diphosphate + H2O in the cytosol. 2C-methyl-D-erythritol 2,4 cyclodiphosphate dehydratase, encoded by (fldB and ispG) or (fldA and ispG).
- 1-hydroxy-2-methyl-2-(E)-butenyl 4-diphosphate + H+ + NADH -> Dimethylallyl diphosphate + H2O + NAD+ in the cytosol. 1-hydroxy-2-methyl-2-(E)-butenyl 4-diphosphate reductase (dmpp) (EC 1.17.1.2), encoded by ispH.
- Dimethylallyl diphosphate + Isopentenyl diphosphate -> Geranyl diphosphate + Diphosphate in the cytosol. Dimethylallyltranstransferase (EC 2.5.1.1), encoded by ispA.
- Geranyl diphosphate + Isopentenyl diphosphate -> Farnesyl diphosphate + Diphosphate in the cytosol. Geranyltranstransferase (EC 2.5.1.10), encoded by ispA.
- Farnesyl diphosphate + H2O + Protoheme -> Heme O + Diphosphate in the cytosol. Heme O synthase (EC 2.5.1.-), encoded by cyoE.
- Farnesyl diphosphate + 5 Isopentenyl diphosphate -> All-trans-Octaprenyl diphosphate + 5 Diphosphate in the cytosol. Octaprenyl pyrophosphate synthase (EC 2.5.1.90), encoded by ispB.
- 1,4-Dihydroxy-2-naphthoate + H+ + All-trans-Octaprenyl diphosphate -> 2-Demethylmenaquinol 8 + CO2 + Diphosphate in the cytosol. 1,4-dihydroxy-2-naphthoate octaprenyltransferase (EC 2.5.1.74), encoded by menA.
- 2-Demethylmenaquinol 8 + S-Adenosyl-L-methionine -> S-Adenosyl-L-homocysteine + H+ + Menaquinol 8 in the cytosol. S-adenosylmethione:2-demthylmenaquinole methyltransferase (menaquinone 8) (EC 2.1.1.163), encoded by ubiE.
- 4-Hydroxybenzoate + All-trans-Octaprenyl diphosphate -> 3-Octaprenyl-4-hydroxybenzoate + Diphosphate in the cytosol. Hydroxybenzoate octaprenyltransferase (EC 2.5.1.39), encoded by ubiA.
- 3-Octaprenyl-4-hydroxybenzoate + H+ -> 2-Octaprenylphenol + CO2 in the cytosol. Octaprenyl-hydroxybenzoate decarboxylase (EC 4.1.1.98), encoded by ubiD and ubiX.
- 2-Octaprenylphenol + 0.5 O2 -> 2-Octaprenyl-6-hydroxyphenol in the cytosol. 2-Octaprenylphenol hydroxylase, encoded by ubiB.
- 2-Octaprenyl-6-hydroxyphenol + S-Adenosyl-L-methionine -> 2-Octaprenyl-6-methoxyphenol + S-Adenosyl-L-homocysteine + H+ in the cytosol. 2-octaprenyl-6-hydroxyphenol methylase (EC 2.1.1.222), encoded by ubiG.
- 2-Octaprenyl-6-methoxyphenol + 0.5 O2 -> 2-Octaprenyl-6-methoxy-1,4-benzoquinol in the cytosol. 2-octaprenyl-6-methoxyphenol hydroxylase, encoded by ubiH.
- 2-Octaprenyl-6-methoxy-1,4-benzoquinol + S-Adenosyl-L-methionine -> 2-Octaprenyl-3-methyl-6-methoxy- 1,4-benzoquinol + S-Adenosyl-L-homocysteine + H+ in the cytosol. 2-Octaprenyl-6-methoxy-benzoquinol methylase (EC 2.1.1.201), encoded by ubiE.
- 2-Octaprenyl-3-methyl-6-methoxy- 1,4-benzoquinol + 0.5 O2 -> 2-Octaprenyl-3-methyl-5-hydroxy-6-methoxy-1,4-benzoquinol in the cytosol. 2-Octaprenyl-3-methyl-6-methoxy-1,4-benzoquinol hydroxylase, encoded by ubiF.
- 2-Octaprenyl-3-methyl-5-hydroxy-6-methoxy-1,4-benzoquinol + S-Adenosyl-L-methionine -> S-Adenosyl-L-homocysteine + H+ + Ubiquinol-8 in the cytosol. 3-Dimethylubiquinonol 3-methyltransferase (EC 2.1.1.64), encoded by ubiG.
- 2-Octaprenyl-3-methyl-6-methoxy- 1,4-benzoquinol + 2 ATP + 3 H2O + NAD+ -> 2-Octaprenyl-3-methyl-5-hydroxy-6-methoxy-1,4-benzoquinol + 2 ADP + 3 H+ + NADH + 2 Phosphate in the cytosol. 2-Octaprenyl-3-methyl-6-methoxy-1,4-benzoquinol hydroxylase (anaerobic), no gene assigned.
- 2-Octaprenyl-6-methoxyphenol + 2 ATP + 3 H2O + NAD+ -> 2-Octaprenyl-6-methoxy-1,4-benzoquinol + 2 ADP + 3 H+ + NADH + 2 Phosphate in the cytosol. 2-octaprenyl-6-methoxyphenol hydroxylase (anaerobic), no gene assigned.
- 2-Octaprenylphenol + 2 ATP + 3 H2O + NAD+ -> 2-Octaprenyl-6-hydroxyphenol + 2 ADP + 3 H+ + NADH + 2 Phosphate in the cytosol. 2-Octaprenylphenol hydroxylase (anaerobic), no gene assigned.
- Farnesyl diphosphate + 8 Isopentenyl diphosphate -> 8 Diphosphate + Undecaprenyl diphosphate in the cytosol. Undecaprenyl diphosphate synthase (EC 2.5.1.31), encoded by uppS.
- Isopentenyl diphosphate <-> Dimethylallyl diphosphate in the cytosol. Isopentenyl-diphosphate D-isomerase (EC 5.3.3.2), encoded by idi.
- 1-hydroxy-2-methyl-2-(E)-butenyl 4-diphosphate + H+ + NADH -> H2O + Isopentenyl diphosphate + NAD+ in the cytosol. 1-hydroxy-2-methyl-2-(E)-butenyl 4-diphosphate reductase (ipdp) (EC 1.17.1.2), encoded by ispH.
- 2-C-methyl-D-erythritol 2,4-cyclodiphosphate + NADH -> 1-hydroxy-2-methyl-2-(E)-butenyl 4-diphosphate + H2O + NAD+ in the cytosol. 2C-methyl-D-erythritol 2,4 cyclodiphosphate dehydratase, encoded by ispG.
- 1-deoxy-D-xylulose 5-phosphate + NAD+ + O-Phospho-4-hydroxy-L-threonine -> CO2 + 2 H2O + H+ + NADH + Pyridoxine 5'-phosphate + Phosphate in the cytosol. Pyridoxine 5'-phosphate synthase, encoded by pdxA and pdxJ.
- NAD+ + Pyridoxine 5'-phosphate -> H+ + NADH + Pyridoxal 5'-phosphate in the cytosol. Pyridoxine 5'-phosphate oxidase (anaerboic, no gene assigned.
- D-Alanine + Pyridoxal 5'-phosphate -> Pyridoxamine 5'-phosphate + Pyruvate in the cytosol. D-alanine transaminase, encoded by glyA or ltaE.
- H2O + Pyridoxamine 5'-phosphate -> Phosphate + Pyridoxamine in the cytosol. Hypothetical enyme (EC 3.1.3.74), no gene assigned.
- ATP + Pyridoxamine -> ADP + H+ + Pyridoxamine 5'-phosphate in the cytosol. Pyridoxamine kinase (EC 2.7.1.35), encoded by pdxK.
- H2O + O2 + Pyridoxamine 5'-phosphate -> Hydrogen peroxide + Ammonium + Pyridoxal 5'-phosphate in the cytosol. Pyridoxamine 5'-phosphate oxidase (EC 1.4.3.5), encoded by pdxH.
- L-Alanine + Pyridoxal 5'-phosphate -> Pyridoxamine 5'-phosphate + Pyruvate in the cytosol. Alanine transaminase, encoded by ltaE or glyA.
- H2O + Pyridoxal 5'-phosphate -> Phosphate + Pyridoxal in the cytosol. Pyridoxal 5-phosphate phosphatase (EC 3.1.3.74), encoded by cof or yigL or ybhA.
- ATP + Pyridoxal -> ADP + H+ + Pyridoxal 5'-phosphate in the cytosol. Pyridoxal kinase (EC 2.7.1.35), encoded by pdxY or pdxK.
- O2 + Pyridoxine 5'-phosphate -> Hydrogen peroxide + Pyridoxal 5'-phosphate in the cytosol. Pyridoxine 5'-phosphate oxidase (EC 1.4.3.5), encoded by pdxH.
- H2O + Pyridoxine 5'-phosphate -> Phosphate + Pyridoxine in the cytosol. Pyridoxine 5-phosphate phosphatase (EC 3.1.3.74), encoded by ybhA.
- ATP + Pyridoxine -> ADP + H+ + Pyridoxine 5'-phosphate in the cytosol. Pyridoxine kinase (EC 2.7.1.35), encoded by pdxK.
- ATP + Dehydroglycine + 1-deoxy-D-xylulose 5-phosphate + H+ + IscS with bound sulfur + NADPH -> 4-Methyl-5-(2-phosphoethyl)-thiazole + AMP + CO2 + 2 H2O + IscS sulfur acceptor protein + NADP+ + Diphosphate in the cytosol. Thiazole phosphate synthesis, encoded by iscS and thiF and thiH and thiI and thiS.
- 2-Methyl-4-amino-5-hydroxymethylpyrimidine diphosphate + 4-Methyl-5-(2-phosphoethyl)-thiazole + H+ -> Diphosphate + Thiamin monophosphate in the cytosol. Thiamine-phosphate diphosphorylase (EC 2.5.1.3), encoded by thiE.
- ATP + Thiamin monophosphate -> ADP + Thiamine diphosphate in the cytosol. Thiamine-phosphate kinase (EC 2.7.4.16), encoded by thiL.
- H2O + Thiamine diphosphate -> H+ + Phosphate + Thiamin monophosphate in the cytosol. Thiamin pyrophosphatase (EC 3.6.1.-, 3.6.1.15), encoded by ymfB.
- ADP + H+ + Thiamine diphosphate -> Adenosine thiamine triphosphate + Phosphate in the cytosol. ThDP adenylyl transferase (EC 2.7.7), no gene assigned.
- L-Cysteine + IscS sulfur acceptor protein -> L-Alanine + IscS with bound sulfur in the cytosol. ISC Cysteine desulfuration, encoded by iscS.
- L-Alanine + Pimeloyl-[acyl-carrier protein] -> 8-Amino-7-oxononanoate + Acyl carrier protein + CO2 in the cytosol. 8-amino-7-oxononanoate synthase (EC 2.3.1.47), encoded by bioF.
- 8-Amino-7-oxononanoate + S-Adenosyl-L-methionine <-> S-Adenosyl-4-methylthio-2-oxobutanoate + 7,8-Diaminononanoate in the cytosol. Adenosylmethionine-8-amino-7-oxononanoate transaminase (EC 2.6.1.62), encoded by bioA.
- ATP + CO2 + 7,8-Diaminononanoate -> ADP + Dethiobiotin + 3 H+ + Phosphate in the cytosol. Dethiobiotin synthase (EC 6.3.3.3), encoded by bioD.
- [2Fe-2S] iron-sulfur cluster + S-Adenosyl-L-methionine + Dethiobiotin -> [2Fe-1S] desulfurated iron-sulfur cluster + Biotin + 5'-Deoxyadenosine + H+ + L-Methionine in the cytosol. Biotin synthase, encoded by bioB.
- [2Fe-1S] desulfurated iron-sulfur cluster + IscS with bound sulfur + IscU scaffold protein -> 4 H+ + IscS sulfur acceptor protein + IscU with bound [2Fe-2S] cluster in the cytosol. ISC [2Fe-2S] regeneration, encoded by iscS and iscU.
- FADH2 + 2 Fe2+ + 2 IscS with bound sulfur + IscU with bound [2Fe-2S] cluster -> FAD + 6 H+ + 2 IscS sulfur acceptor protein + IscU with two bound [2Fe-2S] clusters in the cytosol. ISC [2Fe-2S] Synthesis II, encoded by cyaY and iscS and iscU.
- FADH2 + 2 H+ + IscU with two bound [2Fe-2S] clusters -> FAD + IscU with bound [4Fe-4S] cluster in the cytosol. ISC [4Fe-4S] Reduction, encoded by iscU.
- 4 H+ + IscU with bound [4Fe-4S] cluster -> [4Fe-4S] iron-sulfur cluster + IscU scaffold protein in the cytosol. ISC [4Fe-4S] Transfer, encoded by iscA and iscU.
- 2 [4Fe-4S] iron-sulfur cluster + Hydrogen peroxide + 2 H+ -> 2 [3Fe-4S] damaged iron-sulfur cluster + 2 Iron (Fe3+) + 2 H2O in the cytosol. Iron-sulfur cluster damage (peroxide, spontaneous), spontaneous (no gene).
- [3Fe-4S] damaged iron-sulfur cluster + Fe2+ -> [4Fe-4S] iron-sulfur cluster in the cytosol. Iron-sulfur cluster repair, encoded by ytfE.
- 2 [4Fe-4S] iron-sulfur cluster + 2 H+ + 2 Nitric oxide -> 2 [3Fe-4S] damaged iron-sulfur cluster + 2 Iron (Fe3+) + H2O + Nitrous oxide in the cytosol. Iron-sulfur cluster damage (nitrous oxide, spontaneous), spontaneous (no gene).
- FADH2 + 2 Iron (Fe3+) -> FAD + 2 Fe2+ + 2 H+ in the cytosol. Fe(III) reduction, encoded by fre.
- Fe2+ + Protoporphyrin -> 2 H+ + Protoheme in the cytosol. Ferrochelatase (EC 4.99.1.1), encoded by hemH.
- FADH2 + 2 Fe2+ + 2 IscS with bound sulfur + IscU scaffold protein -> FAD + 6 H+ + 2 IscS sulfur acceptor protein + IscU with bound [2Fe-2S] cluster in the cytosol. ISC [2Fe-2S] Synthesis, encoded by cyaY and iscS and iscU.
- 4 H+ + IscU with bound [2Fe-2S] cluster -> [2Fe-2S] iron-sulfur cluster + IscU scaffold protein in the cytosol. ISC [2Fe-2S] Transfer, encoded by iscA and iscU.
- ATP + FADH2 + 2 Fe2+ + H2O + SufBCD scaffold complex + 2 SufSE with bound sulfur -> ADP + FAD + 7 H+ + Phosphate + SufBCD with bound [2Fe-2S] cluster + 2 SufSE sulfur acceptor complex in the cytosol. SUF [2Fe-2S] Synthesis, encoded by cyaY and sufB and sufC and sufD and sufE and sufS.
- ATP + FADH2 + 2 Fe2+ + H2O + SufBCD with bound [2Fe-2S] cluster + 2 SufSE with bound sulfur -> ADP + FAD + 7 H+ + Phosphate + SufBCD with two bound [2Fe-2S] clusters + 2 SufSE sulfur acceptor complex in the cytosol. SUF [2Fe-2S] Synthesis II, encoded by cyaY and sufB and sufC and sufD and sufE and sufS.
- FADH2 + 2 H+ + SufBCD with two bound [2Fe-2S] clusters -> FAD + SufBCD with bound [4Fe-4S] cluster in the cytosol. SUF [4Fe-4S] Reduction, encoded by sufB and sufC and sufD.
- 4 H+ + SufBCD with bound [4Fe-4S] cluster -> [4Fe-4S] iron-sulfur cluster + SufBCD scaffold complex in the cytosol. SUF [4Fe-4S] Transfer, encoded by sufA and sufB and sufC and sufD.
- [4Fe-4S] iron-sulfur cluster + 2 S-Adenosyl-L-methionine + H+ + NAD+ + Octanoate (protein bound) -> [2Fe-2S] iron-sulfur cluster + 2 5'-Deoxyadenosine + 2 Fe2+ + Lipoate (protein bound) + 2 L-Methionine + NADH in the cytosol. Lipoate synthase, encoded by lipA.
- 5'-Deoxyadenosine + H2O -> 5'-deoxyribose + Adenine in the cytosol. 5'-deoxyadenosine nuclosidase, encoded by pfs.
- Fe2+ + Sirohydrochlorin -> 3 H+ + Siroheme in the cytosol. Sirohydrochlorin ferrochelatase (EC 4.99.1.4), encoded by cysG.
- [2Fe-1S] desulfurated iron-sulfur cluster + ATP + H2O + SufBCD scaffold complex + SufSE with bound sulfur -> ADP + 5 H+ + Phosphate + SufBCD with bound [2Fe-2S] cluster + SufSE sulfur acceptor complex in the cytosol. SUF [2Fe-2S] regeneration, encoded by sufB and sufC and sufD and sufE and sufS.
- 4 H+ + SufBCD with bound [2Fe-2S] cluster -> [2Fe-2S] iron-sulfur cluster + SufBCD scaffold complex in the cytosol. SUF [2Fe-2S] Transfer, encoded by sufA and sufB and sufC and sufD.
- L-Cysteine + SufSE sulfur acceptor complex -> L-Alanine + SufSE with bound sulfur in the cytosol. SUF Cysteine desulfuration, encoded by sufE and sufS.
- IscS with bound sulfur + MoaD Protein with bound AMP + NADH -> AMP + IscS sulfur acceptor protein + MoaD Protein with thiocarboxylate + NAD+ in the cytosol. MoaD sulfuration (nadh, assumed), encoded by iscS and moaD.
- Cyclic pyranopterin monophosphate + Copper + 2 MoaD Protein with thiocarboxylate -> 5 H+ + 2 MoaD Protein with carboxylate + Molybdopterin in the cytosol. Molybdopterin synthase, encoded by moaD and moaE.
- ATP + H+ + MoaD Protein with carboxylate -> MoaD Protein with bound AMP + Diphosphate in the cytosol. Molybdopterin synthase sulfurylase, encoded by moeB.
- ATP + H+ + Molybdopterin -> Adenylated molybdopterin + Diphosphate in the cytosol. Molybdopterin adenylyltransferase (EC 2.7.7.75), encoded by mogA.
- Molybdenum cofactor + Adenylated molybdopterin -> AMP + Bis-molybdenum cofactor + Copper in the cytosol. Bis-molybdenum cofactor synthase, encoded by moeA.
- Bis-molybdenum cofactor + GTP + H+ -> Bis-molybdopterin mono-guanine dinucleotide + Diphosphate in the cytosol. Bis-molybdopterin guanine dinucleotide synthase (single GDP), encoded by mobA or (mobA and mobB).
- Bis-molybdopterin mono-guanine dinucleotide + GTP + H+ -> Bis-molybdopterin guanine dinucleotide + Diphosphate in the cytosol. Bis-molybdopterin guanine dinucleotide synthase, encoded by mobA or (mobA and mobB).
- Adenylated molybdopterin + Tungsten binding cofactor -> AMP + Tungsten bispterin cofactor + Copper in the cytosol. Tungsten bispterin cofactor synthase, encoded by moeA.
- Tungsten bispterin cofactor + GTP + H+ -> Tungsten bispterin cofactor mono-guanine dinucleotide + Diphosphate in the cytosol. Tungsten bispterin guanine dinucleotide synthase (single GDP), encoded by mobA or (mobA and mobB).
- Tungsten bispterin cofactor mono-guanine dinucleotide + GTP + H+ -> Tungsten bispterin cofactor guanine dinucleotide + Diphosphate in the cytosol. Tungsten bispterin guanine dinucleotide synthase, encoded by mobA or (mobA and mobB).
- 2 H+ + Molybdate + Adenylated molybdopterin -> AMP + Copper + H2O + Molybdenum cofactor in the cytosol. Molybdenum cofactor synthase, encoded by moeA.
- CTP + H+ + Molybdenum cofactor -> Molybdopterin cytosine dinucleotide + Diphosphate in the cytosol. Molybdopterin cytidine dinucleotide synthase, encoded by ygfJ.
- GTP + H+ + Molybdenum cofactor -> Molybdopterin guanine dinucleotide + Diphosphate in the cytosol. Molybdopterin guanine dinucleotide synthase, encoded by mobA or (mobA and mobB).
- 2 H+ + Adenylated molybdopterin + Tungstate -> AMP + Copper + H2O + Tungsten binding cofactor in the cytosol. Tungsten pterin cofactor synthase, encoded by moeA.
- ATP + L-Cysteine + 1-deoxy-D-xylulose 5-phosphate + L-Tyrosine -> 4-Hydroxy-benzyl alcohol + 4-Methyl-5-(2-phosphoethyl)-thiazole + L-Alanine + AMP + CO2 + H2O + H+ + Diphosphate in the cytosol. Thiazole phosphate synthesis, encoded by iscS and thiF and (thiH and thiG) and thiI and thiS.
- ATP + L-Cysteine + L-Glutamate -> ADP + Gamma-L-Glutamyl-L-cysteine + H+ + Phosphate in the cytosol. Gamma-glutamylcysteine synthetase (EC 6.3.2.2), encoded by gshA.
- ATP + Gamma-L-Glutamyl-L-cysteine + Glycine -> ADP + Reduced glutathione + H+ + Phosphate in the cytosol. Glutathione synthetase (EC 6.3.2.3), encoded by gshB.
- Formaldehyde + Reduced glutathione <-> Hydroxymethylglutathione in the cytosol. Formaldehyde glutathione ligase (spontaneous) (EC 4.4.1.22), spontaneous (no gene).
- Hydroxymethylglutathione + NAD+ <-> S-Formylglutathione + H+ + NADH in the cytosol. Formaldehyde dehydrogenase (EC 1.1.1.284), encoded by frmA.
- S-Formylglutathione + H2O -> Formate + Reduced glutathione + H+ in the cytosol. S-Formylglutathione hydralase (EC 3.1.2.12), encoded by yeiG or frmB.
- Oxidized glutathione + H+ + NADPH <-> 2 Reduced glutathione + NADP+ in the cytosol. Glutathione oxidoreductase (EC 1.8.1.7), encoded by gor.
- ATP + L-Glutamate + TRNA (Glu) -> AMP + L-Glutamyl-tRNA(Glu) + Diphosphate in the cytosol. Glutamyl-tRNA synthetase (EC 6.1.1.17, 6.1.1.24), encoded by gltX.
- L-Glutamyl-tRNA(Glu) + H+ + NADPH -> L-Glutamate 1-semialdehyde + NADP+ + TRNA (Glu) in the cytosol. Glutamyl-tRNA reductase (EC 1.2.1.70), encoded by hemA.
- L-Glutamate 1-semialdehyde <-> 5-Amino-4-oxopentanoate in the cytosol. Glutamate-1-semialdehyde aminotransferase (EC 5.4.3.8), encoded by hemL.
- 2 5-Amino-4-oxopentanoate -> 2 H2O + H+ + Porphobilinogen in the cytosol. Porphobilinogen synthase (EC 4.2.1.24), encoded by hemB.
- H2O + 4 Porphobilinogen -> Hydroxymethylbilane + 4 Ammonium in the cytosol. Hydroxymethylbilane synthase (EC 2.5.1.61, 4.3.1.8), encoded by hemC.
- Hydroxymethylbilane -> H2O + Uroporphyrinogen III in the cytosol. Uroporphyrinogen-III synthase (EC 4.2.1.75), encoded by hemD.
- 2 S-Adenosyl-L-methionine + Uroporphyrinogen III -> 2 S-Adenosyl-L-homocysteine + Dihydrosirohydrochlorin + H+ in the cytosol. Uroporphyrinogen methyltransferase (EC 2.1.1.107), encoded by hemX or cysG.
- Dihydrosirohydrochlorin + NAD+ -> H+ + NADH + Sirohydrochlorin in the cytosol. Sirohydrochlorin dehydrogenase (NAD) (EC 1.3.1.76), encoded by cysG.
- Co2+ + Dihydrosirohydrochlorin -> Cobalt-precorrin-2 + 2 H+ in the cytosol. Sirohydrochlorin cobaltochelatase (EC 4.99.1.3), encoded by cysG.
- 4 H+ + Uroporphyrinogen III -> 4 CO2 + Coproporphyrinogen III in the cytosol. Uroporphyrinogen decarboxylase (uroporphyrinogen III) (EC 4.1.1.37), encoded by hemE.
- Coproporphyrinogen III + 2 H+ + O2 -> 2 CO2 + 2 H2O + Protoporphyrinogen IX in the cytosol. Coproporphyrinogen oxidase (O2 required) (EC 1.3.3.3), encoded by hemF.
- 1.5 O2 + Protoporphyrinogen IX -> 3 H2O + Protoporphyrin in the cytosol. Protoporphyrinogen oxidase (aerobic) (EC 1.3.3.4), encoded by hemG.